Relations of Homo sapiens TOR2A in Comparative Toxicogenomics Database, through Pathway Commons

TOR2A is affected by N(alpha)-methyl-L-tryptophan [PMID 31054353]; aflatoxin B1 [PMID 30157460]; aristolochic acid A [PMID 33212167]; benzo[a]pyrene [PMID 27901495, 30157460]; benzo[e]pyrene [PMID 30157460]; cisplatin [PMID 27392435]; cyclosporin A [PMID 27989131]; methapyrilene [PMID 30157460]; methotrexate [PMID 17400583]; quercetin [PMID 21632981]; sunitinib [PMID 31533062]; urethane [PMID 28818685]; valproic acid [PMID 25979313]; vanadyl sulfate [PMID 16330358]; zoledronic acid [PMID 24714768].